eperisone
Homo sapiens, Comparative Toxicogenomics Database, MeSH C030848

Eperisone results in decreased activity of protein:
- ACHE (PMID 33844597)

Interactions in context:
- eperisone inhibits the reaction [SLC22A2 protein results in increased uptake of 4-(4-dimethylaminostyryl)-1-methylpyridinium] (PMID 21599003)
